EC 3.5.2.6: beta-lactamase (BRENDA) (part 6 of 44)
Reaction: A beta-lactam + H2O = a substituted beta-amino acid

Substrates and products (continued):
- ampicillin + H2O -> (2R,4S)-2-[(R)-[[(2R)-2-amino-2-phenylacetyl]amino](carboxy)methyl]-5,5-dimethyl-1,3-thiazolidine-4-carboxylic acid; Streptomyces antibioticus, Clostridium butyricum, Clostridium butyricum CB269, Citrobacter freundii, Citrobacter freundii GN7391, Citrobacter koseri, Citrobacter koseri VAN, Bacillus cereus, Bacillus sp. (in: Bacteria), Bacillus sp. (in: Bacteria) No. 170, Pseudomonas aeruginosa, Pseudomonas aeruginosa Dalgleish, Pseudomonas aeruginosa PU21 R151, Streptomyces sp., Streptomyces sp. E750-3, Pseudomonas aeruginosa PU21 RPL11, Streptomyces albus, Streptomyces sp. R39, Escherichia coli, Staphylococcus aureus, Bacillus cereus 569/H/9, Bacillus cereus 5/B, Klebsiella aerogenes, Klebsiella aerogenes 1082E, Escherichia coli JM83, Staphylococcus aureus PC1, Stenotrophomonas maltophilia, Bacteroides fragilis, Psychrobacter immobilis, Psychrobacter immobilis A5, Aeromonas sobria, Aeromonas sobria AER14M, Aeromonas sobria 163a, Escherichia coli JM101, Moraxella catarrhalis, Bacillus licheniformis, [Haemophilus] ducreyi, Acinetobacter pittii, Shewanella algae, Escherichia coli HKY28, Providencia stuartii, Janthinobacterium lividum, Burkholderia pseudomallei, Acinetobacter baumannii, Enterobacter cloacae, Fusobacterium nucleatum, Mycobacterium tuberculosis, Morganella morganii subsp. morganii, Morganella morganii subsp. morganii PP37, Morganella morganii subsp. morganii PP19, Morganella morganii subsp. morganii PP29, Aliivibrio fischeri, Photobacterium phosphoreum, Pseudomonas putida, Aeromonas hydrophila, Chryseobacterium indologenes, Serratia fonticola, Serratia fonticola UTAD54, Brachyspira pilosicoli, Brachyspira pilosicoli BM4442, Pseudomonas aeruginosa M5109, Serratia marcescens, Pseudomonas fluorescens, Pseudomonas fluorescens TAE4, Enterobacter cloacae 908R, Kluyvera ascorbata, Kluyvera ascorbata 68, Acinetobacter baylyi, Pseudomonas aeruginosa SL2, Pectobacterium carotovorum, Klebsiella aerogenes SS-13, Shigella sonnei, Shigella sonnei UIH-1, Burkholderia cenocepacia, Acinetobacter sp., plasmid RGN238, Aeromonas enteropelogenes, plasmid pGEM-T-easy, synthetic construct, Klebsiella pneumoniae, plasmid pBG66, Pseudomonas aeruginosa PS297, Achromobacter sp. sallbros1, Acinetobacter bereziniae, Pseudomonas otitidis [Erne 1983, Magot 1981, Tajima 1980, Philippon 1980, Klemes 1979, Sunaga 1979, Matthew 1978, Ogawara 1978, Matthew 1977, Johnson 1975, Richmond 1975a, Richmond 1975b, Thatcher 1975b, Ogawara 1975, Furth 1975, Ross 1973, Ogawara 1972, Vakulenko 1999, Guo 1999, Crowder 1998, Toney 1997, Feller 1997, Yang 1996, Walsh 1996, Viadiu 1995]
- ampicillin + H2O -> (2R,4S)-2-[(R)-[[(2R)-2-amino-2-phenylacetyl]amino](carboxy)methyl]-5,5-dimethyl-1,3-thiazolidine-4-carboxylic acid; further papers [Bhopale 1993, Eliasson 1992, Zygmunt 1992, Ellerby 1990, Lim 2001, Garrity 2004, Lawung 2001, Beceiro 2004, Heritier 2004, Girlich 2004, Doi 2004, Caporale 2004, Castanheira 2004, Docquier 2004, Keith 2005, Heritier 2005, Gacar 2005, Alba 2005, Voha 2006, Wang 2006, Power 2006, Weng 2004, Lin 2005, Brown 2005, Docquier 2003]
- ampicillin + H2O -> (2R,4S)-2-[(R)-[[(2R)-2-amino-2-phenylacetyl]amino](carboxy)methyl]-5,5-dimethyl-1,3-thiazolidine-4-carboxylic acid; further papers [Horsfall 2007, Perilli 2006, Fonseca 2007, Meziane-Cherif 2008, Marchiaro 2007, Hugonnet 2007, Michaux 2008, Rodriguez 2007, Beceiro 2007, Zhao 2007, Juan 2008, Koh 2008, Stoczko 2008, Samuelsen 2008b, Sekiguchi 2008, Perilli 2008, Nagano 2009, Poirel 2009, Leonard 2008, Drawz 2010, De Luca 2010, Baurin 2009, Drawz 2009, Docquier 2009, Brown 2009]
- ampicillin + H2O -> (2R,4S)-2-[(R)-[[(2R)-2-amino-2-phenylacetyl]amino](carboxy)methyl]-5,5-dimethyl-1,3-thiazolidine-4-carboxylic acid; further papers [Lassaux 2011, Borgianni 2011, Santella 2011, Fonseca 2011, Lee 2011, El Salabi 2012, Bonnin 2012, Borgianni 2015, Makena 2015]
- ampicillin + H2O -> (2R,4S)-2-[(R)-[[(2R)-2-amino-2-phenylacetyl]amino](carboxy)methyl]-5,5-dimethyl-1,3-thiazolidine-4-carboxylic acid (38% relative activity to benzylpenicillin); Streptomyces cacaoi [Ogawara 1981]
- ampicillin + H2O -> (2R,4S)-2-[(R)-[[(2R)-2-amino-2-phenylacetyl]amino](carboxy)methyl]-5,5-dimethyl-1,3-thiazolidine-4-carboxylic acid (9% relative activity to cephaloridine); Proteus penneri [Grace 1986]
- ampicillin + H2O -> (2R,4S)-2-[(R)-[[(2R)-2-amino-2-phenylacetyl]amino](carboxy)methyl]-5,5-dimethyl-1,3-thiazolidine-4-carboxylic acid (beta-lactamase A); Cupriavidus necator [Sebo 1987]
- ampicillin + H2O -> (2R,4S)-2-[(R)-[[(2R)-2-amino-2-phenylacetyl]amino](carboxy)methyl]-5,5-dimethyl-1,3-thiazolidine-4-carboxylic acid (beta-lactamase III); Bacillus cereus, Bacillus cereus 569/H/9 [Conolly 1983]
- ampicillin + H2O -> (2R,4S)-2-[(R)-[[(2R)-2-amino-2-phenylacetyl]amino](carboxy)methyl]-5,5-dimethyl-1,3-thiazolidine-4-carboxylic acid (beta-lactamases CTX-M-25); Escherichia coli [Munday 2004]
- ampicillin + H2O -> (2R,4S)-2-[(R)-[[(2R)-2-amino-2-phenylacetyl]amino](carboxy)methyl]-5,5-dimethyl-1,3-thiazolidine-4-carboxylic acid (beta-lactamases CTX-M-26); Klebsiella pneumoniae [Munday 2004]
- ampicillin + H2O -> (2R,4S)-2-[(R)-[[(2R)-2-amino-2-phenylacetyl]amino](carboxy)methyl]-5,5-dimethyl-1,3-thiazolidine-4-carboxylic acid (low activity); Mycobacterium tuberculosis [Wang 2006]
- ampicillin + H2O -> (2R,4S)-2-[(R)-[[(2R)-2-amino-2-phenylacetyl]amino](carboxy)methyl]-5,5-dimethyl-1,3-thiazolidine-4-carboxylic acid (plasmid-encoded, pBC1e, beta-lactamase ACT-1); Escherichia coli [Bauvois 2005]
- ampicillin + H2O -> (2R,4S)-2-[(R)-[[(2R)-2-amino-2-phenylacetyl]amino](carboxy)methyl]-5,5-dimethyl-1,3-thiazolidine-4-carboxylic acid (plasmid-encoded, pBC2e, beta-lactamase MIR-1); Escherichia coli [Bauvois 2005]
- ampicillin + H2O -> (2R,4S)-2-[(R)-[[(2R)-2-amino-2-phenylacetyl]amino](carboxy)methyl]-5,5-dimethyl-1,3-thiazolidine-4-carboxylic acid (plasmid-encoded, pBC3e, beta-lactamase CMY-1); Escherichia coli [Bauvois 2005]
- ampicillin + H2O -> (2R,4S)-2-[(R)-[[(2R)-2-amino-2-phenylacetyl]amino](carboxy)methyl]-5,5-dimethyl-1,3-thiazolidine-4-carboxylic acid (plasmid-encoded, pBC4e, beta-lactamase CMY-2); Escherichia coli [Bauvois 2005]
- azlocillin + H2O -> (2R,4S)-2-[(R)-carboxy({(2R)-2-[(2-oxoimidazolidine-1-carbonyl)amino]-2-phenylacetyl}amino)methyl]-5,5-dimethyl-1,3-thiazolidine-4-carboxylic acid; Stenotrophomonas maltophilia, Mycolicibacterium fortuitum, Pseudomonas aeruginosa [Crowder 1998, Sauvage 2006, Samuelsen 2008b]
- azlocillin + H2O -> (2R,4S)-2-[(R)-carboxy({(2R)-2-[(2-oxoimidazolidine-1-carbonyl)amino]-2-phenylacetyl}amino)methyl]-5,5-dimethyl-1,3-thiazolidine-4-carboxylic acid (beta-lactamase A); Cupriavidus necator [Sebo 1987]
- aztreonam + H2O -> [(1S,2S)-1-[[(2Z)-2-(2-ammonio-1,3-thiazol-4-yl)-2-[[(2-carboxypropan-2-yl)oxy]imino]acetyl]amino]-1-carboxypropan-2-yl]sulfamate; Escherichia coli, Escherichia coli JM83, Serratia fonticola, Serratia fonticola CUV, Enterobacter cloacae, Enterobacter cloacae NOR-1, Providencia stuartii, Pseudomonas aeruginosa, Citrobacter koseri, Citrobacter koseri CK4, Shewanella frigidimarina, Alkalihalobacillus clausii, Alkalihalobacillus clausii NR, Serratia fonticola UTAD54, Kluyvera ascorbata, Kluyvera ascorbata 68, Pseudomonas putida, Klebsiella pneumoniae, Klebsiella aerogenes, Klebsiella aerogenes SS-13, Burkholderia cenocepacia, Pseudomonas luteola, Achromobacter sp. sallbros1 [Vakulenko 1999, Peduzzi 1997, Mariotte-Boyer 1996, Caporale 2004, Poirel 2005a, Bauvois 2005, Petrella 2006, Poirel 2005b, Girlich 2007, Fonseca 2007, Rodriguez 2007, Koh 2008, Mendonca 2008, Samuelsen 2008b, Perilli 2008, Poirel 2009, Doublet 2010, Lee 2011, El Salabi 2012]
- aztreonam + H2O -> [(1S,2S)-1-[[(2Z)-2-(2-ammonio-1,3-thiazol-4-yl)-2-[[(2-carboxypropan-2-yl)oxy]imino]acetyl]amino]-1-carboxypropan-2-yl]sulfamate (beta-lactamases CTX-M-25); Escherichia coli [Munday 2004]
- aztreonam + H2O -> [(1S,2S)-1-[[(2Z)-2-(2-ammonio-1,3-thiazol-4-yl)-2-[[(2-carboxypropan-2-yl)oxy]imino]acetyl]amino]-1-carboxypropan-2-yl]sulfamate (beta-lactamases CTX-M-26); Klebsiella pneumoniae [Munday 2004]
- aztreonam + H2O -> [(1S,2S)-1-[[(2Z)-2-(2-ammonio-1,3-thiazol-4-yl)-2-[[(2-carboxypropan-2-yl)oxy]imino]acetyl]amino]-1-carboxypropan-2-yl]sulfamate (poorly active against ceftazidime and aztreonam); Escherichia coli, Escherichia coli TUM1121 [Ishii 2007]
- aztreonam + H2O -> [(1S,2S)-1-[[(2Z)-2-(2-azaniumyl-1,3-thiazol-4-yl)-2- [[(2-carboxypropan-2-yl)oxy]imino]acetyl]amino]-1-carboxypropan-2-yl]sulfamate; Mycobacteroides abscessus [Dubee 2015]
- benzyl [[(2R)-2-hydroxy-3-phenylpropanoyl]oxy]carbamate + H2O -> ? + hydroxamate; Enterobacter cloacae [Pelto 2010]
- benzyl [[(2S)-2-hydroxy-2-phenylacetyl]oxy]carbamate + H2O -> ? + hydroxamate; Enterobacter cloacae [Pelto 2010]
- benzyl [[(2S)-2-hydroxy-3-phenylpropanoyl]oxy]carbamate + H2O -> ? + hydroxamate; Enterobacter cloacae [Pelto 2010]
- benzyl [[(2S)-2-hydroxy-4-phenylbutanoyl]oxy]carbamate + H2O -> ? + hydroxamate; Enterobacter cloacae [Pelto 2010]
- benzyl [[(2S)-2-hydroxypropanoyl]oxy]carbamate + H2O -> ? + hydroxamate; Enterobacter cloacae [Pelto 2010]
- benzyl cephalosporin C + H2O -> (2R)-5-[(acetyloxy)methyl]-2-[(R)-{[(5R)-5-amino-6-(benzyloxy)-6-oxohexanoyl]amino}(carboxy)methyl]-3,6-dihydro-2H-1,3-thiazine-4-carboxylic acid; Bacillus licheniformis, Bacillus licheniformis 749/C, Bacillus licheniformis 6346/C [Thatcher 1975a]
- benzylpenicillin + H2O -> (2R,4S)-2-[(R)-carboxy(2-phenylacetamido)methyl]-5,5-dimethyl-1,3-thiazolidine-4-carboxylic acid; Clostridium butyricum, Clostridium butyricum CB269, Bacillus sp. (in: Bacteria), Citrobacter koseri, Citrobacter koseri VAN, Bacillus cereus, Streptomyces sp., Streptomyces sp. E750-3, Bacillus licheniformis, Bacillus licheniformis 749/C, Streptomyces albus, Streptomyces sp. R39, Escherichia coli, Staphylococcus aureus, Bacillus licheniformis 6346/C, Bacillus cereus 569/H/9, Bacillus cereus 5/B, Pseudomonas aeruginosa, Pseudomonas aeruginosa Dalgleish, Enterobacter cloacae, Klebsiella aerogenes, Enterobacter cloacae P99, Klebsiella aerogenes 1082E, Staphylococcus aureus PC1, Escherichia coli DH5-alpha, Serratia fonticola, Serratia fonticola CUV, Psychrobacter immobilis, Psychrobacter immobilis A5, Enterobacter cloacae NOR-1, Aeromonas sobria, Aeromonas sobria AER14M, Aeromonas sobria 163a, Escherichia coli JM101, Escherichia coli PEY, Escherichia coli JM105, Moraxella catarrhalis, Shewanella algae, Acinetobacter baumannii, Mycolicibacterium fortuitum, Fusobacterium nucleatum, Morganella morganii subsp. morganii, Morganella morganii subsp. morganii PP37, Morganella morganii subsp. morganii PP19, Morganella morganii subsp. morganii PP29, Citrobacter koseri CK4, Yersinia ruckeri, Serratia marcescens, Chryseobacterium indologenes, Alkalihalobacillus clausii, Alkalihalobacillus clausii NR, Brachyspira pilosicoli, Brachyspira pilosicoli BM4442, Achromobacter xylosoxidans, Pseudomonas aeruginosa M5109, Klebsiella pneumoniae, Klebsiella pneumoniae CHAK36, Pseudomonas fluorescens, Pseudomonas fluorescens TAE4, Enterobacter cloacae 908R, Escherichia coli TUM1121, Kluyvera ascorbata, Kluyvera ascorbata 68, Klebsiella aerogenes SS-13, Burkholderia cenocepacia, Aeromonas hydrophila, Escherichia coli RB791 [Magot 1981, Akiba 1980, Philippon 1980, Klemes 1979, Ogawara 1978, Yamamoto 1976, Johnson 1975, Richmond 1975a, Richmond 1975b, Thatcher 1975a, Thatcher 1975b, Ogawara 1975, Furth 1975, Davies 1974, Ross 1973, Guo 1999, Lin 1998, Peduzzi 1997, Feller 1997, Mariotte-Boyer 1996, Yang 1996, Walsh 1996, Viadiu 1995, Brun 1994, Bhopale 1993]

References:
[Sebo 1987] Sebo, P.; Stastna, J. Identification of an inducible penicillinase of the lithoautotrophic hydrogen-oxidizing bacterium Alcaligenes eutrophus (1987), Folia Microbiol. (Praha), 32, 376-381.
[Grace 1986] Grace, M.E.; Gregory, F.M.; Hung, P.P.; Fu, K.P. Purification and properties of a beta-lactamase from Proteus penneri (1986), J. Antibiot., 7, 938-942.
[Conolly 1983] Conolly, A.K.; Waley, S.G. Characterization of the membrane beta-lactamase in Bacillus cereus 569/H/9 (1983), Biochemistry, 22, 4647-4651.
[Erne 1983] Erne, A.M.; Zahner, H.; Werner, R.G. Isolation and characterisation of the potent broad spectrum beta-lactamase AME 1 from Streptomyces antibioticus ssp. antibioticus (1983), FEMS Microbiol. Lett., 16, 117-121.
[Magot 1981] Magot, M. Some properties of the Clostridium butyricum group beta-lactamase (1981), J. Gen. Microbiol., 127, 113-119.
[Tajima 1980] Tajima, M.; Takenouchi, Y.; Sugawara, S.; Inoue, M.; Mitsuhashi, S. Purification and properties of chromosomally mediated beta-lactamase from Citrobacter freundii GN7391 (1980), J. Gen. Microbiol., 121, 449-456.
[Ogawara 1981] Ogawara, H.; Mantoku, A.; Shimada, S. beta-Lactamase from Streptomyces cacaoi. Purification and properties (1981), J. Biol. Chem., 256, 2649-2655.
[Akiba 1980] Akiba, T.; Horikoshi, K. A further separation and some properties of beta-lactamase I (1980), Agric. Biol. Chem., 44, 2741-2742.
[Philippon 1980] Philippon, A.; Paul, G.; Barthelemy, M.; Labia, R.; Nevot, P. Properties of the beta-lactamase (penicillase) produced by Levinea malonatica (1980), FEMS Microbiol. Lett., 8, 191-194.
[Klemes 1979] Klemes, Y.; Citri, N. Preparation and properties of an immobilized derivative of penicillinase (1979), Biotechnol. Bioeng., 21, 897-905.
[Sunaga 1979] Sunaga, T.; Akiba, T.; Horikoshi, K. Separation and properties of penicillinase of an alkalophilic Bacillus (1979), Agric. Biol. Chem., 43, 477-480.
[Matthew 1978] Matthew, M. Properies of the beta-lactamase specified by the Pseudomonas plasmid R151 (1978), FEMS Microbiol. Lett., 4, 241-244.
[Ogawara 1978] Ogawara, H.; Minagawa, T.; Nishizaki, H. Property of the beta-lactamase from Streptomyces E750-3 (1978), J. Antibiot., 9, 923-925.
[Matthew 1977] Matthew, M.; Sykes, R.B. Properties of the beta-lactamase specified by the Pseudomonas plasmid RPL11 (1977), J. Bacteriol., 132, 341-345.
[Yamamoto 1976] Yamamoto, S.; Lampen, J.O. Purification of plasma membrane penicillinase from Bacillus licheniformis 749/C and comparison with exoenzyme (1976), J. Biol. Chem., 251, 4095-4101.
[Johnson 1975] Johnson, K.; Duez, C.; Frere, J.M.; Ghuysen, J.M. beta-Lactamases (Actinomycetes species) (1975), Methods Enzymol., 43, 687-698.
[Richmond 1975a] Richmond, M.H. beta-Lactamase (Escherichia coli) R+TEM (1975), Methods Enzymol., 43, 672-677.
[Richmond 1975b] Richmond, M.H. beta-Lactamase (Staphylococcus aureus) (1975), Methods Enzymol., 43, 664-672.
[Thatcher 1975a] Thatcher, D.R. beta-Lactamase (Bacillus licheniformis) (1975), Methods Enzymol., 43, 652-664.
[Thatcher 1975b] Thatcher, D.R. beta-Lactamase (Bacillus cereus) (1975), Methods Enzymol., 43, 640-652.
[Ogawara 1975] Ogawara, H.; Umezawa, H. Bacillus cereus beta-lactamase. Reaction with N-bromosuccinimide and the properties of the product (1975), Biochim. Biophys. Acta, 391, 435-447.
[Furth 1975] Furth, A.J. Purification and properties of a constitutive beta-lactamase from Pseudomonas aeruginosa strain Dalgleish (1975), Biochim. Biophys. Acta, 377, 431-443.
[Davies 1974] Davies, R.B.; Abrahym, E.P. Separation, purification and properties of beta-lactamase I and beta-lactamase II from Bacillus cereus 569/H/9 (1974), Biochem. J., 143, 115-127.
[Ross 1973] Ross, G.W.; Boulton, M.G. Purification of beta-lactamases on QAE-sephadex (1973), Biochim. Biophys. Acta, 309, 430-439.
[Ogawara 1972] Ogawara, H.; Maeda, K.; Umezawa, H. A beta-lactamase of Escherichia coli (1972), Biochim. Biophys. Acta, 289, 203-211.
[Vakulenko 1999] Vakulenko, S.B.; Taibi-Tronche, P.; Toth, M.; Massova, I.; Lerner, S.A.; Mobashery, S. Effects on substrate profile by mutational substitutions at position 164 and 179 of the class A TEMpUC19beta-lactamase from Escherichia coli (1999), J. Biol. Chem., 274, 23052-23060.
[Guo 1999] Guo, F.; Huynh, J.; Dmitrienko, G.I.; Viswanatha, T.; Clarke, A.J. The role of the non-conserved residue at position 104 of class A beta-lactamases in susceptibility to mechanism-based inhibitors (1999), Biochim. Biophys. Acta, 1431, 132-147.
[Lin 1998] Lin, S.; Thomas, M.; Shlaes, D.M.; Rudin, S.D.; Knox, J.R.; Anderson, V.; Bonomo, R.A. Kinetic analysis of an inhibitor-resistant variant of the OHIO-1 beta-lactamase, an SHV-family class A enzyme (1998), Biochem. J., 333, 395-400.
[Crowder 1998] Crowder, M.W.; Walsh, T.R.; Banovic, L.; Pettit, M.; Spencer, J. Overexpression, purification, and characterization of the cloned metallo-beta-lactamase L1 from Stenotrophomonas maltophilia (1998), Antimicrob. Agents Chemother., 42, 921-926.
[Peduzzi 1997] Peduzzi, J.; Farzaneh, S.; Reynaud, A.; Barthelemy, M.; Labia, R. Characterization and amino acid sequence analysis of a new oxyimino cephalosporin-hydrolysing class A beta-lactamase from Serratia fonticolc CUV (1997), Biochim. Biophys. Acta, 1341, 58-70.
[Toney 1997] Toney, J.H.; Wu, J.K.; Overbye, K.M.; Thompson, C.M.; Pompliano, D.L. High-yield expression, purification, and characterization of active, soluble Bacteroides fragilis metallo-beta-lactamase, CcrA (1997), Protein Expr. Purif., 9, 355-362.
[Feller 1997] Feller, G.; Zekhnini, Z.; Lamotte-Brasseur, J.; Gerday, C. Enzymes from cold-adapted microorganisms: the class C beta-lactamase from antarctic psychrophile Psychrobacter immobilis A5 (1997), Eur. J. Biochem., 244, 186-191.
[Mariotte-Boyer 1996] Mariotte-Boyer, S.; Nicolas-Chanoine, M.H.; Labia, R. A kinetic study of NMC-A beta-lactamase, an Ambler class A carbapenemase also hydrolysing cephamycins (1996), FEMS Microbiol. Lett., 143, 29-33.
[Yang 1996] Yang, A.; Bush, K. Biochemical characterization of the carbapenem-hydrolyzing beta-lactamse AsbM1 from Aeromonas sobria AER 14M; a member of a novel subgroup of metallo-beta-lactamases (1996), FEMS Microbiol. Lett., 137, 193-200.
[Walsh 1996] Walsh, T.R.; Gamblin, S.; Emery, D.; McGowan, A.P.; Bennett, P.M. Enzyme kinetics and biochemical analysis of ImiS, the metallo-beta-lactamase from Aeromonas sobria 163a (1996), J. Antimicrob. Chemother., 37, 423-431.
[Viadiu 1995] Viadiu, H.; Osuna, J.; Fink, A.L.; Soberon, X. A new TEM beta-lactamase double mutant with broadened specificity reveals substrate-dependent functional interactions (1995), J. Biol. Chem., 270, 781-787.
[Brun 1994] Brun, T.; Peduzzi, J.; Canica, M.M.; Gerard, P.; Nevot, P.; Barthelemy, M.; Labia, R. Characterization and amino acid sequence of IRT-4, a novel TEM-type enzyme with a decreased susceptibility to beta-lactamase inhibitors (1994), FEMS Microbiol. Lett., 120, 111-118.
[Bhopale 1993] Bhopale, G.M.; Naik, S.R. Penicillinase as a potenitial enzyme marker for enzyme linked immunosorbent assay and its application in immunodiagnostics (1993), Hindustan Antibiot. Bull., 35, 157-172.
[Eliasson 1992] Eliasson, I.; Kamme, C.; Vang, M.; Waley, S.G. Characterization of cell-bound papain-soluble beta-lactamases in BRO-1 and BRO-2 producing strains of Moraxella (Branhamella) catarrhalis and Moraxella nonliquefaciens (1992), Eur. J. Clin. Microbiol. Infect. Dis., 11, 313-321.
[Zygmunt 1992] Zygmunt, D.J.; Stratton, C.W.; Kernodle, D.S. Characterization of four beta-lactamases produced by Straphylococcus aureus (1992), Antimicrob. Agents Chemother., 36, 440-445.
[Ellerby 1990] Ellerby, L.M.; Escobar, W.A.; Fink, A.L.; Mitchinson, C.; Wells, J.A. The role of lysine-234 in beta-lactamase catalysis probed by site directed mutagenesis (1990), Biochemistry, 29, 5797-5806.
[Lim 2001] Lim, D.; Sanschagrin, F.; Passmore, L.; De Castro, L.; Levesque, R.C.; Strynadka, N.C. Insights into the molecular basis for the carbenicillinase activity of PSE-4 beta-lactamase from crystallographic and kinetic studies (2001), Biochemistry, 40, 395-402.
[Garrity 2004] Garrity, J.D.; Carenbauer, A.L.; Herron, L.R.; Crowder, M.W. Metal binding Asp-120 in metallo-beta-lactamase L1 from Stenotrophomonas maltophilia plays a crucial role in catalysis (2004), J. Biol. Chem., 279, 920-927.
[Lawung 2001] Lawung, R.; Prachayasittikul, V.; Bulow, L. Purification and characterization of a beta-lactamase from Haemophilus ducreyi in Escherichia coli (2001), Protein Expr. Purif., 23, 151-158.
[Beceiro 2004] Beceiro, A.; Dominguez, L.; Ribera, A.; Vila, J.; Molina, F.; Villanueva, R.; Eiros, J.M.; Bou, G. Molecular characterization of the gene encoding a new AmpC beta-lactamase in a clinical strain of acinetobacter genomic species 3 (2004), Antimicrob. Agents Chemother., 48, 1374-1378.
[Heritier 2004] Heritier, C.; Poirel, L.; Nordmann, P. Genetic and biochemical characterization of a chromosome-encoded carbapenem-hydrolyzing ambler class D beta-lactamase from Shewanella algae (2004), Antimicrob. Agents Chemother., 48, 1670-1675.
[Girlich 2004] Girlich, D.; Naas, T.; Nordmann, P. Biochemical characterization of the naturally occurring oxacillinase OXA-50 of Pseudomonas aeruginosa (2004), Antimicrob. Agents Chemother., 48, 2043-2048.
[Doi 2004] Doi, Y.; Wachino, J.; Ishiguro, M.; Kurokawa, H.; Yamane, K.; Shibata, N.; Shibayama, K.; Yokoyama, K.; Kato, H.; Yagi, T.; Arakawa, Y. Inhibitor-sensitive AmpC beta-lactamase variant produced by an Escherichia coli clinical isolate resistant to oxyiminocephalosporins and cephamycins (2004), Antimicrob. Agents Chemother., 48, 2652-2658.
[Caporale 2004] Caporale, B.; Franceschini, N.; Perilli, M.; Segatore, B.; Rossolini, G.M.; Amicosante, G. Biochemical characterization of laboratory mutants of extended-spectrum beta-lactamase TEM-60 (2004), Antimicrob. Agents Chemother., 48, 3579-3582.
[Castanheira 2004] Castanheira, M.; Toleman, M.A.; Jones, R.N.; Schmidt, F.J.; Walsh, T.R. Molecular characterization of a beta-lactamase gene, blaGIM-1, encoding a new subclass of metallo-beta-lactamase (2004), Antimicrob. Agents Chemother., 48, 4654-4661.
[Docquier 2004] Docquier, J.D.; Lopizzo, T.; Liberatori, S.; Prenna, M.; Thaller, M.C.; Frere, J.M.; Rossolini, G.M. Biochemical characterization of the THIN-B metallo-beta-lactamase of Janthinobacterium lividum (2004), Antimicrob. Agents Chemother., 48, 4778-4783.
[Munday 2004] Munday, C.J.; Boyd, D.A.; Brenwald, N.; Miller, M.; Andrews, J.M.; Wise, R.; Mulvey, M.R.; Hawkey, P.M. Molecular and kinetic comparison of the novel extended-spectrum beta-lactamases CTX-M-25 and CTX-M-26 (2004), Antimicrob. Agents Chemother., 48, 4829-4834.
[Keith 2005] Keith, K.E.; Oyston, P.C.; Crossett, B.; Fairweather, N.F.; Titball, R.W.; Walsh, T.R.; Brown, K.A. Functional characterization of OXA-57, a class D beta-lactamase from Burkholderia pseudomallei (2005), Antimicrob. Agents Chemother., 49, 1639-1641.
[Poirel 2005a] Poirel, L.; Brinas, L.; Verlinde, A.; Ide, L.; Nordmann, P. BEL-1, a novel clavulanic acid-inhibited extended-spectrum beta-lactamase, and the class 1 integron In120 in Pseudomonas aeruginosa (2005), Antimicrob. Agents Chemother., 49, 3743-3748.
[Heritier 2005] Heritier, C.; Poirel, L.; Fournier, P.E.; Claverie, J.M.; Raoult, D.; Nordmann, P. Characterization of the naturally occurring oxacillinase of Acinetobacter baumannii (2005), Antimicrob. Agents Chemother., 49, 4174-4179.
[Bauvois 2005] Bauvois, C.; Ibuka, A.S.; Celso, A.; Alba, J.; Ishii, Y.; Frere, J.M.; Galleni, M. Kinetic properties of four plasmid-mediated AmpC beta-lactamases (2005), Antimicrob. Agents Chemother., 49, 4240-4246.
[Gacar 2005] Gacar, G.G.; Midilli, K.; Kolayli, F.; Ergen, K.; Gundes, S.; Hosoglu, S.; Karadenizli, A.; Vahaboglu, H. Genetic and enzymatic properties of metallo-beta-lactamase VIM-5 from a clinical isolate of Enterobacter cloacae (2005), Antimicrob. Agents Chemother., 49, 4400-4403.
[Alba 2005] Alba, J.; Ishii, Y.; Thomson, K.; Moland, E.S.; Yamaguchi, K. Kinetics study of KPC-3, a plasmid-encoded class A carbapenem-hydrolyzing beta-lactamase (2005), Antimicrob. Agents Chemother., 49, 4760-4762.
[Sauvage 2006] Sauvage, E.; Fonze, E.; Quinting, B.; Galleni, M.; Frere, J.M.; Charlier, P. Crystal structure of the Mycobacterium fortuitum class A beta-lactamase: structural basis for broad substrate specificity (2006), Antimicrob. Agents Chemother., 50, 2516-2521.
[Voha 2006] Voha, C.; Docquier, J.D.; Rossolini, G.M.; Fosse, T. Genetic and biochemical characterization of FUS-1 (OXA-85), a narrow-spectrum class D beta-lactamase from Fusobacterium nucleatum subsp. polymorphum (2006), Antimicrob. Agents Chemother., 50, 2673-2679.
[Wang 2006] Wang, F.; Cassidy, C.; Sacchettini, J.C. Crystal structure and activity studies of the Mycobacterium tuberculosis beta-lactamase reveal its critical role in resistance to beta-lactam antibiotics (2006), Antimicrob. Agents Chemother., 50, 2762-2771.
[Power 2006] Power, P.; Galleni, M.; Ayala, J.A.; Gutkind, G. Biochemical and molecular characterization of three new variants of AmpC beta-lactamases from Morganella morganii (2006), Antimicrob. Agents Chemother., 50, 962-967.
[Weng 2004] Weng, S.F.; Chao, Y.F.; Lin, J.W. Identification and characteristic analysis of the ampC gene encoding beta-lactamase from Vibrio fischeri (2004), Biochem. Biophys. Res. Commun., 314, 838-843.
[Lin 2005] Lin, J.W.; Weng, S.F.; Chao, Y.F.; Chung, Y.T. Characteristic analysis of the ampC gene encoding beta-lactamase from Photobacterium phosphoreum (2005), Biochem. Biophys. Res. Commun., 326, 539-547.
[Brown 2005] Brown, S.; Young, H.K.; Amyes, S.G. Characterisation of OXA-51, a novel class D carbapenemase found in genetically unrelated clinical strains of Acinetobacter baumannii from Argentina (2005), Clin. Microbiol. Infect., 11, 15-23.
[Petrella 2006] Petrella, S.; Renard, M.; Ziental-Gelus, N.; Clermont, D.; Jarlier, V.; Sougakoff, W. Characterization of the chromosomal class A beta-lactamase CKO from Citrobacter koseri (2006), FEMS Microbiol. Lett., 254, 285-292.
[Poirel 2005b] Poirel, L.; Heritier, C.; Nordmann, P. Genetic and biochemical characterization of the chromosome-encoded class B beta-lactamases from Shewanella livingstonensis (SLB-1) and Shewanella frigidimarina (SFB-1) (2005), J. Antimicrob. Chemother., 55, 680-685.
[Docquier 2003] Docquier, J.D.; Riccio, M.L.; Mugnaioli, C.; Luzzaro, F.; Endimiani, A.; Toniolo, A.; Amicosante, G.; Rossolini, G.M. IMP-12, a new plasmid-encoded metallo-beta-lactamase from a Pseudomonas putida clinical isolate. (2003), Antimicrob. Agents Chemother., 47, 1522-1528.
[Horsfall 2007] Horsfall, L.E.; Garau, G.; Lienard, B.M.; Dideberg, O.; Schofield, C.J.; Frere, J.M.; Galleni, M. Competitive inhibitors of the CphA metallo-beta-lactamase from Aeromonas hydrophila (2007), Antimicrob. Agents Chemother., 51, 2136-2142.
[Perilli 2006] Perilli, M.; Caporale, B.; Celenza, G.; Pellegrini, C.; Docquier, J.D.; Mezzatesta, M.; Rossolini, G.M.; Stefani, S.; Amicosante, G. Identification and characterization of a new metallo-beta-lactamase, IND-5, from a clinical isolate of Chryseobacterium indologenes (2006), Antimicrob. Agents Chemother., 51, 2988-2990.
[Girlich 2007] Girlich, D. ; Leclercq, R. ; Naas, T.; Nordmanni, P. Molecular and biochemical characterization of the chromosome-encoded class A beta-lactamase BCL-1 from Bacillus clausii (2007), Antimicrob. Agents Chemother., 51, 4009-4014.
[Fonseca 2007] Fonseca, F.; Sarmento, A.C.; Henriques, I.; Samyn, B.; van Beeumen, J.; Domingues,P.; Domingues, M.R.; Saavedra, M.J.; and Correia, A. Biochemical characterization of SFC-1, a class A carbapenem-hydrolyzing beta-lactamase (2007), Antimicrob. Agents Chemother., 51, 4512-4514.
[Meziane-Cherif 2008] Meziane-Cherif, D.; Lambert, T.; Dupechez, M.; Courvalin, P.; Galimand, M. Genetic and biochemical characterization of OXA-63, a new class D beta lactamase from Brachyspira pilosicoli BM4442 (2008), Antimicrob. Agents Chemother., 52, 1264-1268.
[Marchiaro 2007] Marchiaro, P.; Tomatis, P.E.; Mussi, M.A.; Pasteran, F.; Viale, A.M; Limansky, A.S.; Vila, A.J. Biochemical characterization of metallo-beta-lactamase VIM-11 from a Pseudomonas aeruginosa clinical strain (2007), Antimicrob. Agents Chemother., 52, 2250-2252.
[Hugonnet 2007] Hugonnet, J.E.; Blanchard, J.S. Irreversible inhibition of the Mycobacterium tuberculosis beta-lactamase by clavulanate (2007), Biochemistry, 46, 11998-12004.
[Michaux 2008] Michaux, C.; Massant, J.; Kerff, F.; Frere, J.M.; Docquier, J.D.; Vandenberghe, I.; Samyn, B.; Pierrard, A.; Feller, G.; Charlier, P.; Van Beeumen, J.; Wouters, J. Crystal structure of a cold-adapted class C beta-lactamase (2008), FEBS J., 275, 1687-1697.
[Ishii 2007] Ishii, Y.; Galleni, M.; Ma, L.; Frere, J.-M.; Yamaguchi, K. Biochemical characterisation of the CTX-M-14 beta-lactamase (2007), Int. J. Antimicrob. Agents, 29, 159-164.
[Rodriguez 2007] Rodriguez, M.M.; Power, P.; Bauvois, C.; Di Conza, J.; Ayala, J.A.; Galleni, M.; Gutkind, G. Characterisation of KLUA-9, a beta-lactamase from extended-spectrum cephalosporin-susceptible Kluyvera ascorbata, and genetic organisation of blaKLUA-9 (2007), Int. J. Antimicrob. Agents, 29, 332-337.
[Beceiro 2007] Beceiro, A.; Perez-Llarena, F.-J.; Perez, A.; Tomas, M.; Fernandez, A.; Mallo, S.; Villanueva, R.; Bou, G. Molecular characterization of the gene encoding a new AmpC beta-lactamase in Acinetobacter baylyi (2007), J. Antimicrob. Chemother., 59, 996-1000.
[Zhao 2007] Zhao, W.H.; Hu, Z.Q.; Chen, G.; Matsushita, K.; Fukuchi, K.; Shimamura, T. Characterization of imipenem-resistant Serratia marcescens producing IMP-type and TEM-type beta-lactamases encoded on a single plasmid (2007), Microbiol. Res., 162, 46-52.
[Juan 2008] Juan, C.; Beceiro, A.; Gutiérrez, O.; Albertí, S.; Garau, M.; Pérez, J.L.; Bou, G.; Oliver, A. Characterization of the new metallo-beta-lactamase VIM-13 and its integron-borne gene from a Pseudomonas aeruginosa clinical isolate in Spain (2008), Antimicrob. Agents Chemother., 52, 3589-3596.
[Koh 2008] Koh, T.H.; Yamaguchi, K.; Ishii, Y. Characterisation of the metallo-beta-lactamase VIM-6 and its genetic support (2008), Int. J. Antimicrob. Agents, 32, 446-449.
[Mendonca 2008] Mendonca, N.; Manageiro, V.; Bonnet, R.; Canica, M. Biochemical characterization of SHV-55, an extended-spectrum class a beta -lactamase from Klebsiella pneumoniae (2008), Antimicrob. Agents Chemother., 52, 1897-1898.
[Stoczko 2008] Stoczko, M.; Frere, J.; Rossolini, G.M.; Docquier, J. Functional diversity among metallo-beta -lactamases: characterization of the CAR-1 enzyme of Erwinia carotovora (2008), Antimicrob. Agents Chemother., 52, 2473-2479.
[Samuelsen 2008b] Samuelsen, O.; Castanheira, M.; Walsh, T.R.; Spencer, J. Kinetic characterization of VIM-7, a divergent member of the VIM metallo-beta -lactamase family (2008), Antimicrob. Agents Chemother., 52, 2905-2908.
[Sekiguchi 2008] Sekiguchi, J.; Morita, K.; Kitao, T.; Watanabe, N.; Okazaki, M.; Miyoshi-Akiyama, T.; Kanamori, M.; Kirikae, T. KHM-1, a novel plasmid-mediated metallo-beta -lactamase from a Citrobacter freundii clinical isolate (2008), Antimicrob. Agents Chemother., 52, 4194-4197.
[Perilli 2008] Perilli, M.; Celenza, G.; De Santis, F.; Pellegrini, C.; Forcella, C.; Rossolini, G.M.; Stefani, S.; Amicosante, G. E240V substitution increases catalytic efficiency toward ceftazidime in a new natural TEM-type extended-spectrum beta -lactamase, TEM-149, from Enterobacter aerogenes and Serratia marcescens clinical isolates (2008), Antimicrob. Agents Chemother., 52, 915-919.
[Nagano 2009] Nagano, Y.; Nagano, N.; Wachino, J.; Ishikawa, K.; Arakawa, Y. Novel chimeric beta -lactamase CTX-M-64, a hybrid of CTX-M-15-like and CTX-M-14 beta -lactamases, found in a Shigella sonnei strain resistant to various oxyimino-cephalosporins, including ceftazidime (2009), Antimicrob. Agents Chemother., 53, 69-74.
[Poirel 2009] Poirel, L.; Rodriguez-Martinez, J.; Plesiat, P.; Nordmann, P. Naturally occurring class A beta -lactamases from the Burkholderia cepacia complex (2009), Antimicrob. Agents Chemother., 53, 876-882.
[Leonard 2008] Leonard, D.A.; Hujer, A.M.; Smith, B.A.; Schneider, K.D.; Bethel, C.R.; Hujer, K.M.; Bonomo, R.A. The role of OXA-1 beta -lactamase Asp66 in the stabilization of the active-site carbamate group and in substrate turnover (2008), Biochem. J., 410, 455-462.
[Drawz 2010] Drawz, S.M.; Bethel, C.R.; Doppalapudi, V.R.; Sheri, A.; Pagadala, S.R.; Hujer, A.M.; Skalweit, M.J.; Anderson, V.E.; Chen, S.G.; Buynak, J.D.; Bonomo, R.A. Penicillin sulfone inhibitors of class D beta-lactamases (2010), Antimicrob. Agents Chemother., 54, 1414-1424.
[De Luca 2010] De Luca, F.; Giraud-Morin, C.; Rossolini, G.M.; Docquier, J.D.; Fosse, T. Genetic and biochemical characterization of TRU-1, the endogenous class C beta-lactamase from Aeromonas enteropelogenes (2010), Antimicrob. Agents Chemother., 54, 1547-1554.
[Doublet 2010] Doublet, B.; Robin, F.; Casin, I.; Fabre, L.; Le Fleche, A.; Bonnet, R.; Weill, F.X. Molecular and biochemical characterization of the natural chromosome-encoded class A beta-lactamase from Pseudomonas luteola (2010), Antimicrob. Agents Chemother., 54, 45-51.
[Baurin 2009] Baurin, S.; Vercheval, L.; Bouillenne, F.; Falzone, C.; Brans, A.; Jacquamet, L.; Ferrer, J.L.; Sauvage, E.; Dehareng, D.; Frere, J.M.; Charlier, P.; Galleni, M.; Kerff, F. Critical role of tryptophan 154 for the activity and stability of class D beta-lactamases (2009), Biochemistry, 48, 11252-11263.
[Drawz 2009] Drawz, S.M.; Bethel, C.R.; Hujer, K.M.; Hurless, K.N.; Distler, A.M.; Caselli, E.; Prati, F.; Bonomo, R.A. The role of a second-shell residue in modifying substrate and inhibitor interactions in the SHV beta-lactamase: a study of ambler position Asn276 (2009), Biochemistry, 48, 4557-4566.
[Docquier 2009] Docquier, J.D.; Calderone, V.; De Luca, F.; Benvenuti, M.; Giuliani, F.; Bellucci, L.; Tafi, A.; Nordmann, P.; Botta, M.; Rossolini, G.M.; Mangani, S. Crystal structure of the OXA-48 beta-lactamase reveals mechanistic diversity among class D carbapenemases (2009), Chem. Biol., 16, 540-547.
[Brown 2009] Brown, N.G.; Shanker, S.; Prasad, B.V.; Palzkill, T. Structural and biochemical evidence that a TEM-1 beta-lactamase N170G active site mutant acts via substrate-assisted catalysis (2009), J. Biol. Chem., 284, 33703-33712.
[Lassaux 2011] Lassaux, P.; Traore, D.A.; Loisel, E.; Favier, A.; Docquier, J.D.; Sohier, J.S.; Laurent, C.; Bebrone, C.; Frere, J.M.; Ferrer, J.L.; Galleni, M. Biochemical and structural characterization of the subclass B1 metallo-beta-lactamase VIM-4 (2011), Antimicrob. Agents Chemother., 55, 1248-1255.
[Borgianni 2011] Borgianni, L.; Prandi, S.; Salden, L.; Santella, G.; Hanson, N.D.; Rossolini, G.M.; Docquier, J.D. Genetic context and biochemical characterization of the IMP-18 metallo-beta-lactamase identified in a Pseudomonas aeruginosa isolate from the United States (2011), Antimicrob. Agents Chemother., 55, 140-145.
[Santella 2011] Santella, G.; Docquier, J.D.; Gutkind, G.; Rossolini, G.M.; Radice, M. Purification and biochemical characterization of IMP-13 metallo-beta-lactamase (2011), Antimicrob. Agents Chemother., 55, 399-401.
[Fonseca 2011] Fonseca, F.; Arthur, C.J.; Bromley, E.H.; Samyn, B.; Moerman, P.; Saavedra, M.J.; Correia, A.; Spencer, J. Biochemical characterization of Sfh-I, a subclass B2 metallo-beta-lactamase from Serratia fonticola UTAD54 (2011), Antimicrob. Agents Chemother., 55, 5392-5395.
[Lee 2011] Lee, K.; Yum, J.H.; Yong, D.; Jeong, S.H.; Rossolini, G.M.; Docquier, J.D.; Chong, Y. Biochemical characterization of the TEM-107 extended-spectrum beta-lactamase in a Klebsiella pneumoniae isolate from South Korea (2011), Antimicrob. Agents Chemother., 55, 5930-5932.
[El Salabi 2012] El Salabi, A.; Borra, P.S.; Toleman, M.A.; Samuelsen, O.; Walsh, T.R. Genetic and biochemical characterization of a novel metallo-beta-lactamase, TMB-1, from an Achromobacter xylosoxidans strain isolated in Tripoli, Libya (2012), Antimicrob. Agents Chemother., 56, 2241-2245.
[Bonnin 2012] Bonnin, R.A.; Ocampo-Sosa, A.A.; Poirel, L.; Guet-Revillet, H.; Nordmann, P. Biochemical and genetic characterization of carbapenem-hydrolyzing beta-lactamase OXA-229 from Acinetobacter bereziniae (2012), Antimicrob. Agents Chemother., 56, 3923-3927.
[Pelto 2010] Pelto, R.B.; Pratt, R.F. Serendipitous discovery of alpha-hydroxyalkyl esters as beta-lactamase substrates (2010), Biochemistry, 49, 10496-10506.
[Borgianni 2015] Borgianni, L.; De Luca, F.; Thaller, M.C.; Chong, Y.; Rossolini, G.M.; Docquier, J.D. Biochemical characterization of the POM-1 metallo-beta-lactamase from Pseudomonas otitidis (2015), Antimicrob. Agents Chemother., 59, 1755-1758.
[Dubee 2015] Dubee, V.; Bernut, A.; Cortes, M.; Lesne, T.; Dorchene, D.; Lefebvre, A.L.; Hugonnet, J.E.; Gutmann, L.; Mainardi, J.L.; Herrmann, J.L.; Gaillard, J.L.; Kremer, L.; Arthur, M. beta-Lactamase inhibition by avibactam in Mycobacterium abscessus (2015), J. Antimicrob. Chemother., 70, 1051-1058.
[Makena 2015] Makena, A.; Brem, J.; Pfeffer, I.; Geffen, R.E.; Wilkins, S.E.; Tarhonskaya, H.; Flashman, E.; Phee, L.M.; Wareham, D.W.; Schofield, C.J. Biochemical characterization of New Delhi metallo-beta-lactamase variants reveals differences in protein stability (2015), J. Antimicrob. Chemother., 70, 463-469.